Target family: Absent in melanoma (AIM)-like receptors (ALRs)
Class: protein

Members:
1. absent in melanoma 2: AIM2 (absent in melanoma 2)
2. interferon gamma inducible protein 16: IFI16 (interferon gamma inducible protein 16)
3. myeloid cell nuclear differentiation antigen: MNDA (myeloid cell nuclear differentiation antigen)
4. pyrin and HIN domain family member 1: PYHIN1 (pyrin and HIN domain family member 1)